PLC gamma signaling ( PDGF signaling pathway )
Source: INOH, through Pathway Commons. Organism: Homo sapiens.
Genes (3): PDGFRA, PDGFRB, PLCG1
Small molecules (4): 1-phosphatidyl-1D-myo-inositol 3,4,5-trisphosphate; 1-phosphatidyl-1D-myo-inositol 4,5-bisphosphate; 1D-myo-inositol 1,4,5-trisphosphate; diglyceride
These relations were computed from reaction records, so a cited paper may support only one of the underlying steps. Where INOH names a whole class, such as kinases, every member is listed, tested or not.

Binary relations derived from the pathway's reactions:
- 1-phosphatidyl-1D-myo-inositol 3,4,5-trisphosphate affects PLCG1 [PMID 10579907].
- PDGFRA changes the state of PLCG1 [PMID 1374684, 1381348, 1656221, 2466336, 2472219, 2833705 and 147 more].
- PDGFRB changes the state of PLCG1 [PMID 1374684, 1381348, 1656221, 2466336, 2472219, 2833705 and 236 more].
- PDGFRA controls phosphorylation of PLCG1 [PMID 7535778, 10579907, 15879121].
- PDGFRB controls phosphorylation of PLCG1 [PMID 8657103, 10579907, 11839772, 12029091, 12601080, 12730118 and 88 more].
- 1-phosphatidyl-1D-myo-inositol 4,5-bisphosphate is consumed under control of PLCG1 [PMID 1644792, 2167438, 7486687, 7607669, 7612006, 7633416 and 27 more].
- 1-phosphatidyl-1D-myo-inositol 4,5-bisphosphate is used to produce 1D-myo-inositol 1,4,5-trisphosphate [PMID 7486687, 10579907, 11399424, 11672421, 11752597, 13678960 and 5 more]; diglyceride [PMID 1644792, 2167438, 7486687, 7607669, 7612006, 7633416 and 28 more].
- PLCG1 controls production of 1D-myo-inositol 1,4,5-trisphosphate [PMID 1319997, 1708307, 2558572, 3144974, 7486687, 8050374 and 34 more]; diglyceride [PMID 1644792, 2167438, 7486687, 7607669, 7612006, 7612269 and 31 more].
- Found in complexes with one another: PDGFRA, PLCG1 [PMID 8943348, 10579907].
- Found in complexes with one another: PDGFRB, PLCG1 [PMID 10579907].